Slc22a4, solute carrier family 22 (organic cation transporter), member 4 (Mus musculus)

Lipid-related gene in the LIPID MAPS Proteome Database (LMP005013). Gene ID 30805. UniProt Q9Z306.

Synonyms: Octn1
Alternate names: solute carrier family 22 member 4; LSTP-Like 2; organic cation transporter 1; organic cation/carnitine transporter 1; solute carrier family (organic cation transporter), member 4
Map Location: 11 B1.3 11 32.07 cM
Function: Sodium-ion dependent, low affinity carnitine transporter. Probably transports one sodium ion with one molecule of carnitine. Also transports organic cations such as tetraethylammonium (TEA) without the involvement of sodium. Relative uptake activity ratio of carnitine to TEA is 1.78. {ECO:0000269 PubMed:11010964}.
Similarity: Belongs to the major facilitator (TC 2.A.1) superfamily. Organic cation transporter (TC 2.A.1.19) family. {ECO:0000305}.
Subcellular Location: Membrane {ECO:0000269 PubMed:11010964}; Multi-pass membrane protein {ECO:0000269 PubMed:11010964}.
Subunit: Interacts with PDZK1. {ECO:0000269 PubMed:14531806}.
Tissue Specificity: Expressed in kidney, liver and testis. Weakly expressed in other tissues. {ECO:0000269 PubMed:11010964}.
Reactome pathways: Organic cation/anion/zwitterion transport; Organic cation transport; SLC-mediated transmembrane transport; Transport of glucose and other sugars, bile salts and organic acids, metal ions and amine compounds
GO function: ATP binding (IEA); carnitine transmembrane transporter activity (IDA); cation:cation antiporter activity (IEA); symporter activity (IEA)
GO process: carnitine metabolic process (IGI); carnitine transmembrane transport (IDA); carnitine transport (IDA); quaternary ammonium group transport (IDA); sodium ion transport (IEA); triglyceride metabolic process (IGI)
GO component: apical plasma membrane (IEA); integral component of membrane (IEA); mitochondrion (IDA)
Domains: General substrate transporter; Major facilitator superfamily domain; Organic cation transport protein; Sugar transporter, conserved site